Target: BPTF
Organism: Homo sapiens
Identifier: Q12830
Protein name: Nucleosome-remodeling factor subunit BPTF

Regulation collected from pathway and interaction resources:
1. ATM (Serine-protein kinase ATM) acts on BPTF [SPIKE; PMID 17525332]
2. AR (Androgen receptor) regulates transcription of BPTF [HTRIdb; PMID 20610535]
3. FOXP3 (Forkhead box protein P3) regulates transcription of BPTF [HTRIdb; PMID 20554955]
4. Binding partners, no direction known: H3-3B [HINT, HPRD, Lit-BM-17; PMID 16728978, 20953165, 16728976]; H3C3 [HINT, SPIKE; PMID 16728978, 18042461, 16728976]; H4C6 [IntAct, Lit-BM-17; PMID 21596426]; KEAP1 [ELM, HPRD, Lit-BM-17, SPIKE; PMID 23892546, 15379550]; MAZ [HINT, HPRD, Lit-BM-17, MPPI, SPIKE; PMID 10727212, 15379550]; RBBP4 [HINT, SPIKE; PMID 14609955, 33961781, 35271311]; RBBP7 [HINT, SPIKE; PMID 14609955, 33961781]; SMAD2 [SPIKE; PMID 18974875]; SMAD3 [SPIKE; PMID 18974875]; SMARCA1 [HINT, IntAct, SPIKE; PMID 14609955, 15640247, 35271311]

Intercellular roles and location: intracellular, receptor, transmembrane